MNXR176158: di-rhamnolipid synthase

Reaction: dTDP-beta-L-rhamnose + Mono-Rhamnolipids = dTDP + H(+) + Di-Rhamnolipids
Mass and charge balanced.
Compounds:
- dTDP-beta-L-rhamnose (MNXM1106112; chebi:57510), C16H24N2O15P2, charge -2, SMILES CC1=CN([C@H]2C[C@H](O)[C@@H](COP(=O)([O-])OP(=O)([O-])O[C@H]3O[C@@H](C)[C@H](O)[C@@H](O)[C@H]3O)O2)C(=O)NC1=O
- Mono-Rhamnolipids (MNXM532009; seedM:cpd27526), C14H21O9*2, charge -1, SMILES [*]C[C@H](CC(=O)[O-])OC(=O)C[C@@H](C[*])O[C@@H]1O[C@@H](C)[C@H](O)[C@@H](O)[C@H]1O
- dTDP (MNXM152; chebi:58369), C10H13N2O11P2, charge -3, SMILES CC1=CN([C@H]2C[C@H](O)[C@@H](COP(=O)([O-])OP(=O)([O-])[O-])O2)C(=O)NC1=O
- H(+) (MNXM1; mnx:PROTON), H, charge 1, SMILES [H+]
- Di-Rhamnolipids (MNXM731641; seedM:cpd26956), C20H31O13*2, charge -1, SMILES [*]C[C@H](CC(=O)[O-])OC(=O)C[C@@H](C[*])O[C@@H]1O[C@@H](C)[C@H](O)[C@@H](O)[C@H]1O[C@@H]1O[C@@H](C)[C@H](O)[C@@H](O)[C@H]1O

The same reaction in each source database:
- ModelSEED rxn22124 (di-rhamnolipid synthase; RXN-11764.c): dTDP-rhamnose + Mono-Rhamnolipids = dTDP + Di-Rhamnolipids
